Pathway figure: Molecular events of PrPc-ligand interaction in Alzheimer’s disease (AD)
Paper: Cellular Prion Protein (PrPc): Putative Interacting Partners and Consequences of the Interaction. Hajar Miranzadeh Mahabadi, et al. Int J Mol Sci. 2020 Oct;21(19):7058. PMC7583789, F3

Caption: The molecular events of PrPc-ligand interaction in Alzheimer’s disease (AD). PrPc’s interaction with amyloid beta oligomer (AβO), low-density lipoprotein receptor-related protein 1 (LRP1), laminin receptor (LRP/LR), and α-synuclein induce Fyn activation, leading to Ca2+ influx through phosphorylated N-methyl-D-aspartate receptors (NMDAR) and dendritic spine destabilization. Moreover, Fyn kinase can induce Tau phosphorylation. LRP1 is also involved in PrPc/AβO-mediated Fyn activation. LRP/LR, a transmembrane receptor, plays an important role in apoptotic signaling pathway by interacting with PrPc and AβO.
